Pathway figure: Position of eight aliphatic and inodolic glucosinolate (GSL) biosynthetic genes analyzed in this study in glucosinolate biosynthesis pathway represented by blue colors
Paper: Leptosphaeria maculans Alters Glucosinolate Accumulation and Expression of Aliphatic and Indolic Glucosinolate Biosynthesis Genes in Blackleg Disease-Resistant and -Susceptible Cabbage Lines at the Seedling Stage. Arif Hasan Khan Robin, et al. Front Plant Sci. 2020;11:1134. PMC7406797, F1
Text mining of the figure suggests these Homo sapiens genes: CCDC88A, CTSA

Caption: Position of eight aliphatic and inodolic glucosinolate (GSL) biosynthetic genes analyzed in this study in glucosinolate biosynthesis pathway represented by blue colors. Red color represent the glucosinolates were altered in response to enhanced expression of the analyzed genes in this study (; ).
